Participants:
- 4,8-dimethylnonanoyl-CoA [4,8-dimethylnonanoyl-CoA(4-)]: CHEBI:77061; formula C32H52N7O17P3S, charge -4; SMILES CC(C)CCCC(C)CCC(=O)SCCNC(=O)CCNC(=O)[C@H](O)C(C)(C)COP(=O)([O-])OP(=O)([O-])OC[C@H]1O[C@@H](n2cnc3c(N)ncnc32)[C@H](O)[C@@H]1OP(=O)([O-])[O-]
- (R)-carnitine: CHEBI:16347; formula C7H15NO3, charge 0; SMILES C[N+](C)(C)C[C@H](O)CC(=O)[O-]
- O-4,8-dimethylnonanoyl-(R)-carnitine [(R)-4,8-dimethylnonanoylcarnitine]: CHEBI:84654; formula C18H35NO4, charge 0; SMILES CC(C)CCCC(C)CCC(=O)O[C@H](CC(=O)[O-])C[N+](C)(C)C
- CoA [coenzyme A(4−)]: CHEBI:57287; formula C21H32N7O16P3S, charge -4; SMILES CC(C)(COP(=O)([O-])OP(=O)([O-])OC[C@H]1O[C@@H](n2cnc3c(N)ncnc32)[C@H](O)[C@@H]1OP(=O)([O-])[O-])[C@@H](O)C(=O)NCCC(=O)NCCS
Reaction SMILES (left to right): CC(C)CCCC(C)CCC(=O)SCCNC(=O)CCNC(=O)[C@H](O)C(C)(C)COP(=O)([O-])OP(=O)([O-])OC[C@H]1O[C@@H](N2C=NC3=C2N=CN=C3N)[C@H](O)[C@@H]1OP(=O)([O-])[O-].C[N+](C)(C)C[C@H](O)CC(=O)[O-]>>CC(C)CCCC(C)CCC(=O)O[C@H](CC(=O)[O-])C[N+](C)(C)C.CC(C)(COP(=O)([O-])OP(=O)([O-])OC[C@H]1O[C@@H](N2C=NC3=C2N=CN=C3N)[C@H](O)[C@@H]1OP(=O)([O-])[O-])[C@@H](O)C(=O)NCCC(=O)NCCS
Status: approved, chemically balanced.

Enzymes curated in Swiss-Prot (16 proteins, 9 organisms):
- Homo sapiens (Human): CPT2, Carnitine O-palmitoyltransferase 2, mitochondrial (P23786; experimental; PMID:20538056); CRAT, Carnitine O-acetyltransferase (P43155; physiological direction left-to-right; experimental; PMID:23485643); CROT, Peroxisomal carnitine O-octanoyltransferase (Q9UKG9; experimental; PMID:10486279)
- Bos taurus (Bovine): CROT, Peroxisomal carnitine O-octanoyltransferase (O19094; by similarity); CPT2, Carnitine O-palmitoyltransferase 2, mitochondrial (Q2KJB7; by similarity)
- Columba livia (Rock dove): CRAT, Carnitine O-acetyltransferase (P52826; physiological direction left-to-right; by similarity)
- Danio rerio (Zebrafish) (Brachydanio rerio): cpt2, Carnitine O-palmitoyltransferase 2, mitochondrial (Q5U3U3; by similarity)
- Macaca fascicularis (Crab-eating macaque) (Cynomolgus monkey): CPT2, Carnitine O-palmitoyltransferase 2, mitochondrial (Q60HG9; by similarity)
- Mus musculus (Mouse): Crat, Carnitine O-acetyltransferase (P47934; physiological direction left-to-right; by similarity); Cpt2, Carnitine O-palmitoyltransferase 2, mitochondrial (P52825; by similarity); Crot, Peroxisomal carnitine O-octanoyltransferase (Q9DC50; by similarity)
- Rattus norvegicus (Rat): Crot, Peroxisomal carnitine O-octanoyltransferase (P11466; by similarity); Cpt2, Carnitine O-palmitoyltransferase 2, mitochondrial (P18886; by similarity); Crat, Carnitine O-acetyltransferase (Q704S8; physiological direction left-to-right; by similarity)
- Xenopus laevis (African clawed frog): cpt2, Carnitine O-palmitoyltransferase 2, mitochondrial (Q7ZXE1; by similarity)
- Xenopus tropicalis (Western clawed frog) (Silurana tropicalis): cpt2, Carnitine O-palmitoyltransferase 2, mitochondrial (Q6P4X5; by similarity)

Literature: PMID:23485643, PMID:20538056, PMID:10486279

These participants make up RHEA:44860: 4,8-dimethylnonanoyl-CoA + (R)-carnitine = O-4,8-dimethylnonanoyl-(R)-carnitine + CoA
Cross-references: Reactome R-HSA-390281.3
Specific form of: (R)-carnitine + an acyl-CoA = an O-acyl-(R)-carnitine + CoA (RHEA:45068); a fatty acyl-CoA + (R)-carnitine = a fatty acyl-L-carnitine + CoA (RHEA:78751)
